Lipoxin biosynthetic process 2 (Mouse)
Organism: Mus musculus
Type: Gene Ontology causal activity model

Activities:
1. arachidonate 5-lipoxygenase activity, enabled by Alox5 [PMID 23246375]
   arachidonate + dioxygen => water + leukotriene A4
   occurs in: cytosol [PMID 7629107]
   part of: leukotriene A4 biosynthetic process
   is causally upstream of, positive effect (+) step 2 (Alox12 oxidoreductase activity, acting on single donors with incorporation of molecular oxygen, incorporation of two atoms of oxygen)

2. oxidoreductase activity, acting on single donors with incorporation of molecular oxygen, incorporation of two atoms of oxygen, enabled by Alox12 [PMID 1310055]
   dioxygen + leukotriene A4 => lipoxin B4
   occurs in: cytosol [PMID 22467300, PMID 7868854]
   part of: lipoxin biosynthetic process (primary output lipoxin B4) [PMID 1310055, PMID 8305492]

3. arachidonate 15-lipoxygenase activity, enabled by Alox15 [PMID 22467300, PMID 8188678]
   dioxygen + arachidonate => 15(S)-HPETE(1-)
   occurs in: cytosol [PMID 8188678]
   part of: lipoxin biosynthetic process (primary output lipoxin B4) [PMID 21220563]
   is causally upstream of step 4 (Alox5 oxidoreductase activity, acting on single donors with incorporation of molecular oxygen, incorporation of two atoms of oxygen)

4. oxidoreductase activity, acting on single donors with incorporation of molecular oxygen, incorporation of two atoms of oxygen, enabled by Alox5 [PMID 3132879]
   dioxygen + 15(S)-HPETE(1-) => lipoxin B4
   occurs in: cytosol [PMID 3132879]
   part of: lipoxin biosynthetic process (primary output lipoxin B4) [PMID 3132879]

Gene products: Alox12, Alox15, Alox5